SK1/S1P signalling pathway
The emerging role of FTY720 (Fingolimod) in cancer treatment. Christopher White, et al. Oncotarget. 2016 Apr 26;7(17):23106-23127. PMC5029614, Figure 2

SK1/S1P signalling pathway. Tumour necrosis factor alfa, growth factors and cytokines activate receptor tyrosine kinases, G-protein coupled receptors, toll like receptors, which induce phosphorylation of sphingosine kinase 1 (SK1, often through ERK1/2 and PKC), its translocation to plasma membrane and generation of sphingosine-1-phosphate (S1P) from sphingosine (reviewed in []). S1P can then be exported outside of the cell where it acts in a paracrine or autocrine manner and activates 5 specific S1P receptors (S1P1-5). Upon coupling with S1P, these receptors can activate downstream signalling pathways leading to cell proliferation, migration and gene expression. PKC - protein kinase C; (reviewed in [] and []).
